RUBCN mutation
KEGG variant 9711v1, Homo sapiens
Type: Loss of function
Gene: RUBCN  rubicon autophagy regulator

## Variations
- mutations; OmimVar: 613516

## Networks
- Autophagy (nt06532)

## Diseases
- Autosomal recessive spinocerebellar ataxias (H01891)

## References
- Assoum M et al. The Salih ataxia mutation impairs Rubicon endosomal localization. Cerebellum 12:835-40 (2013) PMID:23728897
